MNXR107385: sinapoyl aldehyde:NADP+ oxidoreductase (CoA-sinapoylating)

Reaction: H(+) + NADPH + (E)-sinapoyl-CoA = (E)-sinapaldehyde + NADP(+) + CoA
Mass and charge balanced.
Compounds:
- H(+) (MNXM1; mnx:PROTON), H, charge 1, SMILES [H+]
- NADPH (MNXM738702; chebi:57783), C21H26N7O17P3, charge -4, SMILES NC(=O)C1=CN([C@@H]2O[C@H](COP(=O)([O-])OP(=O)([O-])OC[C@H]3O[C@@H](N4C=NC5=C4N=CN=C5N)[C@H](OP(=O)([O-])[O-])[C@@H]3O)[C@@H](O)[C@H]2O)C=CC1
- (E)-sinapoyl-CoA (MNXM953; chebi:57393), C32H42N7O20P3S, charge -4, SMILES COC1=CC(/C=C/C(=O)SCCNC(=O)CCNC(=O)[C@H](O)C(C)(C)COP(=O)([O-])OP(=O)([O-])OC[C@H]2O[C@@H](N3C=NC4=C3N=CN=C4N)[C@H](O)[C@@H]2OP(=O)([O-])[O-])=CC(OC)=C1O
- (E)-sinapaldehyde (MNXM2283; chebi:27949), C11H12O4, charge 0, SMILES COC1=CC(/C=C/C=O)=CC(OC)=C1O
- NADP(+) (MNXM5; chebi:58349), C21H25N7O17P3, charge -3, SMILES NC(=O)C1=CC=C[N+]([C@@H]2O[C@H](COP(=O)([O-])OP(=O)([O-])OC[C@H]3O[C@@H](N4C=NC5=C4N=CN=C5N)[C@H](OP(=O)([O-])[O-])[C@@H]3O)[C@@H](O)[C@H]2O)=C1
- CoA (MNXM727276; chebi:57287), C21H32N7O16P3S, charge -4, SMILES CC(C)(COP(=O)([O-])OP(=O)([O-])OC[C@H]1O[C@@H](N2C=NC3=C2N=CN=C3N)[C@H](O)[C@@H]1OP(=O)([O-])[O-])[C@@H](O)C(=O)NCCC(=O)NCCS
EC numbers: 1.2.1.44 (cinnamoyl-CoA reductase)

The same reaction in each source database:
- KEGG R02220 (sinapoyl aldehyde:NADP+ oxidoreductase (CoA-sinapoylating)): Sinapoyl aldehyde + CoA + NADP+ <=> Sinapoyl-CoA + NADPH + H+
- MetaCyc RXN-1124: H+ + sinapoyl-CoA + NADPH = sinapaldehyde + NADP+ + coenzyme A
- Rhea 64656: (E)-sinapaldehyde + NADP(+) + CoA = (E)-sinapoyl-CoA + NADPH + H(+)
- SABIO-RK 2192: NADP+ + Coenzyme A + Sinapoyl aldehyde = H+ + NADPH + Sinapoyl-CoA
- ModelSEED rxn01589 (sinapoyl aldehyde:NADP+ oxidoreductase (CoA-sinapoylating); 2-Aminomuconate aminohydrolase; R02220): NADPH + H+ + Sinapoyl-CoA = NADP + CoA + Sinapaldehyde
- ModelSEED rxn33760 (sinapoyl aldehyde:NADP+ oxidoreductase (CoA-sinapoylating); 2-Aminomuconate aminohydrolase; rxn701_x): NADPH + H+ + Sinapoyl-CoA = NADP + CoA + Sinapaldehyde
